holD-rimI-yjjG
Escherichia coli K-12 MG1655, RegulonDB 14.5

Location: 4607803-4609323, forward strand
Promoter sequences: the transcription start is the capital letter

Genes in order:
1. holD (b4372): DNA polymerase III subunit ψ
2. rimI (b4373): protein N-acetyltransferase RimI
3. yjjG (b4374): pyrimidine 5'-nucleotidase YjjG

Transcription units:
- holD, rimI, yjjG, from promoter holDp, start -22 from holD, sequence ctggcggcgattatagccatatgttggcgcggtatcgacgaatttgctatatttgcgcccCtgacaacaggagcgattcgc. Weak evidence, PMID 34475859.
